A lipid-related gene of Danio rerio (LIPID MAPS Proteome Database).

GO function: glycerol-3-phosphate dehydrogenase activity (IEA)
GO process: glycerol-3-phosphate metabolic process (IEA)
GO component: glycerol-3-phosphate dehydrogenase complex (IEA)
Domains: FAD dependent oxidoreductase; FAD-dependent glycerol-3-phosphate dehydrogenase

Name of this entry: gpd2, glycerol-3-phosphate dehydrogenase 2 (mitochondrial) (Danio rerio).